Participants:
- keto-L-tagatose: CHEBI:134275; formula C6H12O6, charge 0; SMILES O=C(CO)[C@H](O)[C@H](O)[C@@H](O)CO
- keto-L-sorbose: CHEBI:13172; formula C6H12O6, charge 0; SMILES O=C(CO)[C@@H](O)[C@H](O)[C@@H](O)CO
Reaction SMILES (left to right): O=C(CO)[C@H](O)[C@H](O)[C@@H](O)CO>>O=C(CO)[C@@H](O)[C@H](O)[C@@H](O)CO
Status: approved, chemically balanced.

Enzymes curated in Swiss-Prot (2 proteins, 2 organisms):
- Arthrobacter globiformis: DAE, Ketose 3-epimerase (A0A1L7NQ96; experimental; PMID:27713017)
- Methylomonas sp. (strain DH-1): AYM39_05640, L-ribulose 3-epimerase (A0A172U6X0; experimental; PMID:33838083)

Literature: PMID:27713017

These participants make up RHEA:61780: keto-L-tagatose = keto-L-sorbose
